myricetin
organism not stated, Comparative Toxicogenomics Database, MeSH C040015

Myricetin results in decreased activity of protein:
- ELAVL3 (PMID 19192392)

Interactions in context:
- myricetin inhibits the reaction [Tetrachlorodibenzodioxin results in increased activity of AHR protein] (PMID 14646185)
- myricetin inhibits the reaction [XDH protein alternative form results in increased chemical synthesis of Uric Acid] (PMID 19231354)
- myricetin inhibits the reaction [XDH protein alternative form results in increased reduction of bis(2,9-dimethyl-1,10-phenanthroline)copper(II)] (PMID 19231354)
